Type: protein
Organism: Homo sapiens

Curated causal relations that act on it:
SMAD2/SMAD4 (complex: SMAD4, SMAD2) up-regulates the activity of [this protein] by binding.
  Evidence (PMID 18832382; Homo sapiens, HEK-293T cell): In the present study we investigated the molecular mechanisms by which [this protein] induces EMT. We found that [this protein] regulates expression of many important repressors of E-cadherin. Among these, we analyzed in detail the zinc-finger transcription factor SNAIL1, which plays key roles in tumor progression and EMT. We demonstrate that [this protein] directly binds to the SNAIL1 promoter and acts as a transcriptional regulator of SNAIL1 expression. Furthermore, we observed that [this protein] cooperates with the TGF-beta/Smad pathway in regulating SNAIL1 gene expression. The mechanism behind this cooperation involves physical interaction between these factors, leading to an increased binding of Smads to the SNAIL1 promoter

SMAD3/SMAD4 (complex: SMAD3, SMAD4) up-regulates the activity of [this protein] by binding.
  Evidence (PMID 18832382; Homo sapiens, HEK-293T cell): In the present study we investigated the molecular mechanisms by which [this protein] induces EMT. We found that [this protein] regulates expression of many important repressors of E-cadherin. Among these, we analyzed in detail the zinc-finger transcription factor SNAIL1, which plays key roles in tumor progression and EMT. We demonstrate that [this protein] directly binds to the SNAIL1 promoter and acts as a transcriptional regulator of SNAIL1 expression. Furthermore, we observed that [this protein] cooperates with the TGF-beta/Smad pathway in regulating SNAIL1 gene expression. The mechanism behind this cooperation involves physical interaction between these factors, leading to an increased binding of Smads to the SNAIL1 promoter

CDK1 (Cyclin-dependent kinase 1) down-regulates [this protein] by phosphorylation at Ser59 (PKGSKNKsPSKAAQK), Ser44 (QEPTGEPsPKRPRGR).
  Evidence (PMID 10636877; Homo sapiens): Architecture of high mobility group protein i-c dna complex and its perturbation upon phosphorylation by cdc2 kinase. Phosphorylation by cdc2 reduces binding strength of the mammalian and insect hmgi proteins to dna. After phosphorylation of the protein at ser-43 and ser-58 by cdc2 kinase multiple contacts of dbds, especially with the bases, are impaired and the protein binds to dna in a different way, extending the contacts to the sugar-phosphate backbone.

Regulated entity: HMGA2
Identifier: P52926
Protein name: High mobility group protein HMGI-C